CMP-3-deoxy-D-manno-octulosonate biosynthesis in Helicobacter pylori (strain P12)

Class: Nucleotide-sugar biosynthesis

Sub-pathway: CMP-3-deoxy-D-manno-octulosonate from 3-deoxy-D-manno-octulosonate and CTP
Step 1 of 1: 3-deoxy-manno-octulosonate cytidylyltransferase, gene kdsB (HPP12_0230), UniProt B6JKG1, EC 2.7.7.38
  3-deoxy-alpha-D-manno-oct-2-ulosonate + CTP = CMP-3-deoxy-beta-D-manno-octulosonate + diphosphate [RHEA:23448]
  Location: Cytoplasm
  Function: Activates KDO (a required 8-carbon sugar) for incorporation into bacterial lipopolysaccharide in Gram-negative bacteria.
  Evidence for the pathway: by sequence model
